lipopolysaccharide biosynthesis II

Organism: Pseudomonas aeruginosa PAO1
Source: PAMDB

Proteins
2-dehydro-3-deoxyphosphooctonate aldolase (kdsA, PA3636); 3-deoxy-manno-octulosonate cytidylyltransferase (kdsB, PA2979); Acyl-[acyl-carrier-protein]--UDP-N-acetylglucosamine O-acyltransferase (lpxA, PA3644); Bifunctional protein glmU (glmU, PA5552); Lipid-A-disaccharide synthase (lpxB, PA3643); Phosphoglucosamine mutase (glmM, PA4749); Tetraacyldisaccharide 4'-kinase (lpxK, PA2981); conserved hypothetical protein (PA1792); UDP-3-O-[3-hydroxymyristoyl] glucosamine N-acyltransferase (lpxD, PA3646); UDP-3-O-[3-hydroxymyristoyl] N-acetylglucosamine deacetylase (lpxC, PA4406)

Metabolites
Adenosine diphosphate; N-Acetyl-glucosamine 1-phosphate; Coenzyme A; Phosphate; Water; Pyrophosphate; Phosphoenolpyruvic acid; Uridine triphosphate; Uridine diphosphate glucose; Uridine 5'-monophosphate; Uridine diphosphate-N-acetylglucosamine; Acetic acid; DG(16:0/16:0/0:0); Hydrogen Ion; Adenosine triphosphate; D-Ribulose 5-phosphate; PE(16:0/16:0); L-Glutamine; D-Fructose; Cytidine triphosphate; Cytidine monophosphate; D-Arabinose 5-phosphate; Fructose 6-phosphate; Glucosamine-1P; Acetyl-CoA; L-Glutamic acid; Glucosamine 6-phosphate

Reactions of these enzymes among the pathway's metabolites
1. Glucosamine-1P + Acetyl-CoA => N-Acetyl-glucosamine 1-phosphate + Coenzyme A + Hydrogen ion; enzyme: Bifunctional protein glmU (glmU)